Organism: Escherichia coli K-12 MG1655
Source: RegulonDB 14.5
Location: 1992874-1995359, reverse strand
Promoter sequences: the transcription start is the capital letter

Genes in order:
1. uvrY (b1914): DNA-binding transcriptional activator UvrY
2. uvrC (b1913): UvrABC excision nuclease subunit C

Transcription units:
- uvrC, from promoter uvrCp3 (sigma70), start -173 from uvrC, sequence gaaaaaacagaaagcccatttgccagtttgtctgaacgtgaattgcagattatgctgatgAtcaccaagggccagaaggtc; repressed by LexA. Unrated evidence.
- uvrY, uvrC, from promoter uvrYp2 (sigma70), start -47 from uvrY, sequence aaaatcgaatacccaccatttttaacgtttcaaagttgcaataaaaaccgctaatatacgAatgactaactatcagtagcg; repressed by LexA. Unrated evidence, PMID 3295776.

Operon: uvrYC
